MNXR201761: reaction in the MetaNetX namespace

Reaction: PMF [side 1] + N-acetyl-L-aspartyl-L-glutamate [side 1] = PMF [side 2] + N-acetyl-L-aspartyl-L-glutamate [side 2]
Mass and charge balanced. Transport between compartments.

The same reaction in each source database:
- Rhea 72595: N-acetyl-L-aspartyl-L-glutamate(out) + H(+)(out) = N-acetyl-L-aspartyl-L-glutamate(in) + H(+)(in)
